Type: microRNA
Organism: Homo sapiens

Targets:
1. [this microRNA] destabilizes SIRT1 by post transcriptional regulation. PMID 38663003

Regulator: miRNA-142-3p
Identifier: URS00002620A7_9606